A biochemical reaction

Equation:
ATP + Aminoimidazole ribotide + HCO3- <=> ADP + Orthophosphate + 5-Carboxyamino-1-(5-phospho-D-ribosyl)imidazole

Compounds:
- ATP (C00002, C10H16N5O13P3)
- ADP (C00008, C10H15N5O10P2)
- Orthophosphate (C00009, H3PO4)
- HCO3- (C00288, HCO3)
- Aminoimidazole ribotide (C03373, C8H14N3O7P)
- 5-Carboxyamino-1-(5-phospho-D-ribosyl)imidazole (C15667, C9H14N3O9P)

Substrate-product pairs:
- ATP / ADP (RC00002)
- Aminoimidazole ribotide / 5-Carboxyamino-1-(5-phospho-D-ribosyl)imidazole (RC01927)

Pathways:
- Purine metabolism (map00230)
- Metabolic pathways (map01100)
- Biosynthesis of secondary metabolites (map01110)

Modules:
- De novo purine biosynthesis, PRPP + glutamine => IMP (M00048)

Name of this reaction: 5-amino-1-(5-phospho-D-ribosyl)imidazole:carbon-dioxide ligase (ADP-forming)
KEGG reaction R07404

Enzymes:
- 5-(carboxyamino)imidazole ribonucleotide synthase (EC 6.3.4.18)

Orthologs:
- 5-(carboxyamino)imidazole ribonucleotide synthase (purK, K01589): E. coli purK

Cross-references:
- RHEA: 19320
